A compound

## Properties
Formula: C26H28O16
Exact mass: 596.1377
Mol weight: 596.49

## Reactions
Isoquercitrin + UDP-D-xylose <=> this compound + UDP (R06814, EC 2.4.2.35)

## Pathways
Flavone and flavonol biosynthesis (map00944)

## Classification
Lipids > PK  Polyketides > PK12 Flavonoids > PK1211 Flavones and Flavonols
Dietary phytochemicals [br08012.html] > Flavonoids

This compound is Quercetin 3-O-[beta-D-xylosyl-(1->2)-beta-D-glucoside].
KEGG compound C12637
Also called: Quercetin 3-O-sambubioside

## Cross-references
CAS: 83048-35-5
PubChem: 583027
ChEBI: 32081
J-GLOBAL: J460.249H
